2-oxohexyl isothiocyanate
Homo sapiens, Comparative Toxicogenomics Database, MeSH C524315

Interactions in context:
- 2-oxohexyl isothiocyanate inhibits the reaction [anthracene affects the localization of AHR protein] (PMID 19362136)
- 2-oxohexyl isothiocyanate inhibits the reaction [Benzo(a)pyrene affects the localization of AHR protein] (PMID 19202560)
- 2-oxohexyl isothiocyanate inhibits the reaction [1,2,5,6-dibenzanthracene results in increased activity of CYP1A1 protein] (PMID 19362136)
- 2-oxohexyl isothiocyanate inhibits the reaction [Benzo(a)pyrene results in increased activity of CYP1A1 protein] (PMID 19202560)
- 2-oxohexyl isothiocyanate inhibits the reaction [Benzo(a)pyrene results in increased activity of CYP1A2 protein] (PMID 19202560)
